Pathway figure: Antigen processing and presentation pathway (KEGG: 04612) displaying DE gene expression between AU and EU and the influence of the top-ranking lncRNAs in the prostate
Paper: Unveiling Racial Disparities in Localized Prostate Cancer: A Systems-Level Exploration of the lncRNA Landscape. Rebecca A. Morgan, et al. Genes (Basel). 2025 Feb;16(2). PMC11855151, F5
Possible Homo sapiens genes, matched automatically to the figure's text: XIST, TNF, IFNG, CANX, CALR, TAPBP, B2M, HCG18, CTSB, CTSL, CTSS, CD4, PWRN1, SLC8A1

Caption: Antigen processing and presentation pathway (KEGG: 04612) displaying DE gene expression between AU and EU and the influence of the top-ranking lncRNAs in the prostate. Red: upregulated and Blue: downregulated. Genes are presented as rectangles and lncRNAs as octagons
